MNXR144661: mannose-inositiol phophorylceramide synthase (ceramide-1, 24C), yeast-specific

Reaction: 100 GDP + mannose-inositol phosphorylceramide, ceramide-1 (24C), yeast-specific = 100 GDP-alpha-D-mannose + Inositol phosphorylceramide, ceramide-1 (24C), yeast-specific
Not balanced or not checked.

The same reaction in each source database:
- ModelSEED rxn09587 (mannose-inositiol phophorylceramide synthase (ceramide-1, 24C), yeast-specific; MIPCS124_SC): GDP-mannose + 0.01 Inositol phosphorylceramide, ceramide-1 (24C), yeast-specific = GDP + H+ + 0.01 mannose-inositol phosphorylceramide, ceramide-1 (24C), yeast-specific
